Automatic matches of the figure's words to Homo sapiens gene names (unchecked): TAM, STIM1, ARG1, TINAGL1, TGFB1, TGFB2, TGFB3, IL10, COL6A1, COL6A2, COL6A3, COL6A5, COL6A6, COL7A1, COL8A1, COL8A2, COL9A1, COL9A2, COL9A3, COL10A1, COL11A1, COL11A2, COL12A1, COL13A1, COL14A1, COL15A1, COL16A1, COL17A1, COL18A1, COL19A1, COL20A1, COL21A1, COL22A1, COL23A1, COL24A1, COL25A1, COL26A1, COL27A1, COL28A1, COL1A1, COL1A2, COL4A1, COL4A2, COL4A3, COL4A4, COL4A5, COL4A6, COL5A1, COL5A2, COL5A3

Caption: Crosstalk between tumor associated macrophages (TAMs) and CD8-positive (CD8+) T cells. Most TAMs function as tumor suppressive agents. TAMs create an immunosuppressive microenvironment through a sophisticated network. The classical pathway to inhibit CD8+ T cell function is through immune checkpoint recognition. TAMs present immune inhibition signals, such as programed cell death protein (PD-1) pathway or cytotoxic T-lymphocyte-associated protein 4 (CTLA4) pathways, which hamper CD8+ activation. TAMs also recruit other immunosuppressive cells, such as regulatory T cells (Treg), by secreting IL-10 and TGFβ to negatively regulate CD8+ T cells. Studies suggest that the metabolism of CD8+ T cells can be affected by TAMs. Specifically, TAMs can lead T cell starvation though arginine metabolism. After activation of CD8+ T cells, TAMs can help influence the migration and infiltration of CD8+ T cells through extracellular matrix stiffness and collagen deposition to have an effect on cytotoxicity.
Paper: Crosstalk Between Tumor-Associated Microglia/Macrophages and CD8-Positive T Cells Plays a Key Role in Glioblastoma. Sheng Tu, et al. Front Immunol. 2021;12:650105. PMC8358794, F1
Pathway figure: Crosstalk Between Tumor-Associated Microglia/Macrophages and CD8-Positive T Cells Plays a Key Role in Glioblastoma
